Reaction: H2O + D-Alanyl-D-alanyl-D-alanyl-D-alanine <-> D-Alanine + D-Alanyl-D-alanyl-D-alanine (SABIO-RK)

Ochrobactrum anthropi: D-stereospecific aminopeptidase (EC 3.4.11.19), dap (Q9ZBA9). Source: Properties of a novel D-stereospecific aminopeptidase from Ochrobactrum anthropi (PMID 2760064).
  H2O + D-Alanyl-D-alanyl-D-alanyl-D-alanine => D-Alanyl-D-alanyl-D-alanine + D-Alanine; pH 8, 30 °C; Km(D-Alanyl-D-alanyl-D-alanyl-D-alanine) 0.00032 M, concentration(D-Alanyl-D-alanyl-D-alanyl-D-alanine) 0 to 0.1 M, Vmax 0.0117 katal g^-1